Target: IGHG3
Organism: Homo sapiens
Identifier: P01860
Protein name: Immunoglobulin heavy constant gamma 3

Regulation collected from pathway and interaction resources:
1. FOXP3 (Forkhead box protein P3) regulates transcription of IGHG3 [HTRIdb; PMID 20554955]

Intercellular roles and location: cell surface, ecm, extracellular, plasma membrane, secreted, transmembrane